resorcinol
organism not stated, Comparative Toxicogenomics Database, MeSH C031389

Resorcinol binds to protein:
- MPO (PMID 8132563)
